# TMEM37 (transmembrane protein 37)

Organism: Homo sapiens
Source: OmniPath curated transcription factor targets

Targets, with the resources that list them (2):
- CKLF (chemokine like factor): KEGG
- RASD1 (ras related dexamethasone induced 1): KEGG
